# HNRNPUL1 (heterogeneous nuclear ribonucleoprotein U like 1)

Organism: Homo sapiens
Source: PhosphoSitePlus regulatory sites

Modified sites with a known effect (9):
- R612 methylation: PEKRFDNrGGGGFRG | function: molecular association, regulation; intracellular localization | protein binding: NBS1 (induced) | note: ecruitment at sites of damage | PMID 26020839
- R618 dimethylation: NRGGGGFrGRGGGGG | function: molecular association, regulation; intracellular localization | protein binding: NBS1 (induced) | note: ecruitment at sites of damage | PMID 26020839
- R620 dimethylation: GGGGFRGrGGGGGFQ | function: molecular association, regulation; intracellular localization | protein binding: NBS1 (induced) | note: ecruitment at sites of damage | PMID 26020839
- R639 monomethylation: RGPPGGNrGGFQNRG | function: molecular association, regulation; intracellular localization | protein binding: NBS1 (induced) | note: ecruitment at sites of damage | PMID 26020839
- R645 dimethylation: NRGGFQNrGGGSGGG | function: molecular association, regulation; intracellular localization | protein binding: NBS1 (induced) | note: ecruitment at sites of damage | PMID 26020839
- R645 monomethylation: NRGGFQNrGGGSGGG | function: molecular association, regulation; intracellular localization | protein binding: NBS1 (induced) | note: ecruitment at sites of damage | PMID 26020839
- R656 dimethylation: SGGGGNYrGGFNRSG | function: molecular association, regulation; intracellular localization | protein binding: NBS1 (induced) | note: ecruitment at sites of damage | PMID 26020839
- R656 monomethylation: SGGGGNYrGGFNRSG | function: molecular association, regulation; intracellular localization | protein binding: NBS1 (induced) | note: ecruitment at sites of damage | PMID 26020839
- R661 monomethylation: NYRGGFNrSGGGGYS | function: molecular association, regulation; intracellular localization | protein binding: NBS1 (induced) | note: ecruitment at sites of damage | PMID 26020839

Protein type: RNA splicing; RNA-binding
UniProt: Q9BUJ2
